ARL4D: pathway-derived functional interactions
Reactome functional interaction network. Organism: Homo sapiens.

ARL4D acts on [catalysis] HTT.
ARL4D is functionally linked, without direction, to [same complex] ARFIP2.